NanR regulon
Streptococcus sanguinis SK36, RegPrecise 3

Biological process: Sialic acid utilization
Effector: N-acetylneuraminic acid
Regulator family: RpiR
Regulator locus tag: SSA_0081
Regulog: NanR - Streptococcaceae
Regulator type: Transcription factor
Regulation mode: repressor
Size: 9 genes in 1 operons
Method: comparative genomics reconstruction; positions are relative to the first gene's start codon

Regulated operons:
- nanE-msmK-SGO_0119-nanU-nanV-nanW-yjhC-nanA-nanK. Site: CCTGAAAGTACTTTCAGG at -252 (score 5.8). Genes: nanE (SSA_0071): N-acetylmannosamine-6-phosphate 2-epimerase (EC 5.1.3.9); msmK (SSA_0072): Multiple sugar ABC transporter, ATP-binding protein; SGO_0119 (SSA_0073): Predicted beta-D-galactosidase; nanU (SSA_0074): Predicted N-acetylneuraminate ABC transporter, substrat-binding protein; nanV (SSA_0075): Predicted N-acetylneuraminate ABC transporter, permease protein 1; nanW (SSA_0076): Predicted N-acetylneuraminate ABC transporter, permease protein 2; yjhC (SSA_0077): Predicted oxidoreductase (EC 1.1.1.-); nanA (SSA_0078): N-acetylneuraminate lyase (EC 4.1.3.3); nanK (SSA_0079): N-acetylmannosamine kinase (EC 2.7.1.60).
